Regulatory network of ABA homoeostasis
Molecular Mechanism for the Regulation of ABA Homeostasis During Plant Development and Stress Responses. Yanlin Ma, et al. Int J Mol Sci. 2018 Nov;19(11):3643. PMC6274696, Figure 4

Regulatory network of ABA homoeostasis. The pathways which have been already reported are shown with solid arrows, while those unclear pathways are depicted by dotted arrows. The blue arrows represent de novo ABA biosynthetic pathway, green lines represent ABA catabolic pathway, red arrows represent reversible glycosylation of ABA, and black arrows indicate the direction of ABA transporters. Plasma membrane-located ABA transporters are pictured by different colors (green for ABA influx transporters and purple for ABA efflux transporters). Putative ABA and ABA-GE transporters at plasma membrane and various subcellular organelles are labeled by question marks.
